Nodular Lymphocyte Predominant Hodgkin Lymphoma
Organism: Homo sapiens
Source: DisGeNet, disease

Members (11):
1. CFLAR, CSF3, GATA3, GSTP1, IFNA2, MTHFD2, NFKBIA, PTPN1, REL, TNFRSF8, UGT1A1